Chlorpyrifos (part 2 of 2)
Danio rerio, Comparative Toxicogenomics Database, MeSH D004390

- [Copper co-treated with Chlorpyrifos] results in decreased expression of NRARPB mRNA (PMID 21356183)
- [Copper co-treated with Chlorpyrifos] results in decreased expression of OMP mRNA (PMID 21356183)
- [Copper co-treated with Chlorpyrifos] results in decreased expression of OR30BT3 mRNA (PMID 21356183)
- [Copper co-treated with Chlorpyrifos] results in decreased expression of OR30BX1 mRNA (PMID 21356183)
- [Copper co-treated with Chlorpyrifos] results in decreased expression of OR42E2 mRNA (PMID 21356183)
- [Copper co-treated with Chlorpyrifos] results in decreased expression of OR70A12 mRNA (PMID 21356183)
- [Copper co-treated with Chlorpyrifos] results in decreased expression of OR70A2 mRNA (PMID 21356183)
- [Copper co-treated with Chlorpyrifos] results in decreased expression of ORG mRNA (PMID 21356183)
- [Copper co-treated with Chlorpyrifos] results in increased expression of PDE4BA mRNA (PMID 21356183)
- [Copper co-treated with Chlorpyrifos] results in increased expression of PDIA3 mRNA (PMID 21356183)
- [Copper co-treated with Chlorpyrifos] results in decreased expression of PDK2 mRNA (PMID 21356183)
- [Copper co-treated with Chlorpyrifos] results in increased expression of PES mRNA (PMID 21356183)
- [Copper co-treated with Chlorpyrifos] results in increased expression of PFDN2 mRNA (PMID 21356183)
- [Copper co-treated with Chlorpyrifos] results in decreased expression of PNP5A mRNA (PMID 21356183)
- [Copper co-treated with Chlorpyrifos] results in increased expression of POU3F2 mRNA (PMID 21356183)
- [Copper co-treated with Chlorpyrifos] results in increased expression of PPP1CAB mRNA (PMID 21356183)
- [Copper co-treated with Chlorpyrifos] results in decreased expression of PRR15LA mRNA (PMID 21356183)
- [Copper co-treated with Chlorpyrifos] results in increased expression of PSEN1 mRNA (PMID 21356183)
- [Copper co-treated with Chlorpyrifos] results in decreased expression of PTK2AA mRNA (PMID 21356183)
- [Copper co-treated with Chlorpyrifos] results in decreased expression of PVALB5 mRNA (PMID 21356183)
- [Copper co-treated with Chlorpyrifos] results in decreased expression of PVALB8 mRNA (PMID 21356183)
- [Copper co-treated with Chlorpyrifos] results in decreased expression of QDPRB.2 mRNA (PMID 21356183)
- [Copper co-treated with Chlorpyrifos] results in decreased expression of RDH12L mRNA (PMID 21356183)
- [Copper co-treated with Chlorpyrifos] results in decreased expression of RELT mRNA (PMID 21356183)
- [Copper co-treated with Chlorpyrifos] results in decreased expression of RFX1B mRNA (PMID 21356183)
- [Copper co-treated with Chlorpyrifos] results in decreased expression of RNF41L mRNA (PMID 21356183)
- [Copper co-treated with Chlorpyrifos] results in increased expression of RRAD mRNA (PMID 21356183)
- [Copper co-treated with Chlorpyrifos] results in increased expression of S100B mRNA (PMID 21356183)
- [Copper co-treated with Chlorpyrifos] results in decreased expression of S100Z mRNA (PMID 21356183)
- [Copper co-treated with Chlorpyrifos] results in decreased expression of SCARB1 mRNA (PMID 21356183)
- [Copper co-treated with Chlorpyrifos] results in increased expression of SEC61B mRNA (PMID 21356183)
- [Copper co-treated with Chlorpyrifos] results in increased expression of SEH1L mRNA (PMID 21356183)
- [Copper co-treated with Chlorpyrifos] results in decreased expression of SELENOT1A mRNA (PMID 21356183)
- [Copper co-treated with Chlorpyrifos] results in increased expression of SERPINB1L3 mRNA (PMID 21356183)
- [Copper co-treated with Chlorpyrifos] results in increased expression of SFRP5 mRNA (PMID 21356183)
- [Copper co-treated with Chlorpyrifos] results in decreased expression of SHHA mRNA (PMID 21356183)
- [Copper co-treated with Chlorpyrifos] results in decreased expression of SLC22A2 mRNA (PMID 21356183)
- [Copper co-treated with Chlorpyrifos] results in increased expression of SLC43A2A mRNA (PMID 21356183)
- [Copper co-treated with Chlorpyrifos] results in increased expression of SNRKB mRNA (PMID 21356183)
- [Copper co-treated with Chlorpyrifos] results in decreased expression of SOCS1 mRNA (PMID 21356183)
- [Copper co-treated with Chlorpyrifos] results in decreased expression of SOCS3A mRNA (PMID 21356183)
- [Malathion co-treated with Chlorpyrifos] results in increased expression of SOD1 mRNA (PMID 31521933)
- [Copper co-treated with Chlorpyrifos] results in increased expression of SOX3 mRNA (PMID 21356183)
- [Copper co-treated with Chlorpyrifos] results in increased expression of SOX4A mRNA (PMID 21356183)
- [Copper co-treated with Chlorpyrifos] results in decreased expression of SPATA20 mRNA (PMID 21356183)
- [Ethylenethiourea co-treated with Chlorpyrifos] results in increased expression of SREBF1 protein (PMID 32738127)
- [Copper co-treated with Chlorpyrifos] results in increased expression of STAP2 mRNA (PMID 21356183)
- [Copper co-treated with Chlorpyrifos] results in increased expression of SULF2 mRNA (PMID 21356183)
- [Copper co-treated with Chlorpyrifos] results in decreased expression of SULT2ST1 mRNA (PMID 21356183)
- [Copper co-treated with Chlorpyrifos] results in decreased expression of SULT2ST2 mRNA (PMID 21356183)
- [Copper co-treated with Chlorpyrifos] results in increased expression of TAC3B mRNA (PMID 21356183)
- [Copper co-treated with Chlorpyrifos] results in decreased expression of TENM3 mRNA (PMID 21356183)
- [Ethylenethiourea co-treated with Chlorpyrifos] results in increased expression of TG mRNA (PMID 32738127)
- [Ethylenethiourea co-treated with Chlorpyrifos] results in increased expression of THRAA mRNA (PMID 32738127)
- [Malathion co-treated with Chlorpyrifos] results in increased expression of THRAA mRNA (PMID 31521933)
- [Copper co-treated with Chlorpyrifos] results in decreased expression of THRB mRNA (PMID 21356183)
- [Malathion co-treated with Chlorpyrifos co-treated with cyhalothrin] results in decreased expression of THRB mRNA (PMID 31521933)
- [Copper co-treated with Chlorpyrifos] results in decreased expression of TK1 mRNA (PMID 21356183)
- [Copper co-treated with Chlorpyrifos] results in increased expression of TK2 mRNA (PMID 21356183)
- [Ethylenethiourea co-treated with Chlorpyrifos] results in increased expression of TNFA mRNA (PMID 32738127)
- [Copper co-treated with Chlorpyrifos] results in decreased expression of TNFAIP8L2B mRNA (PMID 21356183)
- [Chlorpyrifos co-treated with cyhalothrin] results in decreased expression of TNFB mRNA (PMID 31521933)
- [Malathion co-treated with Chlorpyrifos co-treated with cyhalothrin] affects the expression of TNFB mRNA (PMID 31521933)
- [Malathion co-treated with Chlorpyrifos] results in increased expression of TNFB mRNA (PMID 31521933)
- [Copper co-treated with Chlorpyrifos] results in decreased expression of TNNC1 mRNA (PMID 21356183)
- [Chlorpyrifos co-treated with cyhalothrin] results in decreased expression of TP53 mRNA (PMID 31521933)
- [Malathion co-treated with Chlorpyrifos co-treated with cyhalothrin] results in decreased expression of TP53 mRNA (PMID 31521933)
- [Malathion co-treated with Chlorpyrifos] results in decreased expression of TP53 mRNA (PMID 31521933)
- [Ethylenethiourea co-treated with Chlorpyrifos] results in increased expression of TPO mRNA (PMID 32738127)
- [Copper co-treated with Chlorpyrifos] results in decreased expression of TRAC mRNA (PMID 21356183)
- [Ethylenethiourea co-treated with Chlorpyrifos] results in increased expression of TRH mRNA (PMID 32738127)
- [Chlorpyrifos co-treated with cyhalothrin] results in decreased expression of TSHBA mRNA (PMID 31521933)
- [Malathion co-treated with Chlorpyrifos] results in increased expression of TSHBA mRNA (PMID 31521933)
- [Copper co-treated with Chlorpyrifos] results in decreased expression of TTF1 mRNA (PMID 21356183)
- [Copper co-treated with Chlorpyrifos] results in increased expression of UBA2 mRNA (PMID 21356183)
- [Copper co-treated with Chlorpyrifos] results in decreased expression of UCP2 mRNA (PMID 21356183)
- [Copper co-treated with Chlorpyrifos] results in increased expression of UTS1 mRNA (PMID 21356183)
- [Copper co-treated with Chlorpyrifos] results in decreased expression of VSIG10 mRNA (PMID 21356183)
- [Copper co-treated with Chlorpyrifos] results in decreased expression of VSIG8A mRNA (PMID 21356183)
- [Copper co-treated with Chlorpyrifos] results in decreased expression of WDR75 mRNA (PMID 21356183)
- [Copper co-treated with Chlorpyrifos] results in decreased expression of WDR90 mRNA (PMID 21356183)
- [Copper co-treated with Chlorpyrifos] results in decreased expression of ZP3 mRNA (PMID 21356183)
- [Copper co-treated with Chlorpyrifos] results in decreased expression of ZP3A.1 mRNA (PMID 21356183)

Effects on cell and tissue processes:
- Chlorpyrifos results in decreased acetylcholine metabolic process, in Body Regions (PMID 30612050)
- [Chlorpyrifos results in decreased acetylcholine metabolic process] which results in decreased abundance of Choline, in Body Regions (PMID 30612050)
- [Chlorpyrifos results in decreased acetylcholine metabolic process] which results in increased abundance of Acetylcholine, in Body Regions (PMID 30612050)
- [Chlorpyrifos results in increased negative regulation of hydrolase activity] which results in decreased carboxylic ester hydrolase activity, in Liver (PMID 26998704)
- [Chlorpyrifos results in increased negative regulation of hydrolase activity] which results in decreased carboxylic ester hydrolase activity, in Embryo, Nonmammalian (PMID 26998704)
- Chlorpyrifos affects chemosensory behavior (PMID 29499247)
- Chlorpyrifos results in decreased cholesterol homeostasis, in Tissues (PMID 31384916)
- [Chlorpyrifos results in decreased cholesterol homeostasis] which results in decreased abundance of Cholesterol, in Tissues (PMID 31384916)
- Chlorpyrifos results in decreased fertilization, in Oocytes (PMID 36769379)
- Chlorpyrifos results in decreased fertilization, in Ovum (PMID 34571837)
- Chlorpyrifos results in increased glutathione derivative biosynthetic process, in Tissues (PMID 28407539)
- Chlorpyrifos results in increased glutathione metabolic process, in Intestines (PMID 30423371)
- [Chlorpyrifos results in increased glutathione metabolic process] which results in decreased abundance of Glutathione, in Intestines (PMID 30423371)
- [Chlorpyrifos affects regulation of transferase activity] which affects glutathione transferase activity, in Embryo, Nonmammalian (PMID 26998704)
- [Chlorpyrifos results in increased negative regulation of transferase activity] which results in decreased glutathione transferase activity, in Liver (PMID 26998704)
- Chlorpyrifos results in decreased hatching, in Embryo, Nonmammalian (PMID 29605586)
- Chlorpyrifos results in decreased hatching, in Body Regions (PMID 30612050)
- Chlorpyrifos results in increased hatching, in Embryo, Nonmammalian (PMID 26079056)
- Chlorpyrifos results in increased host-mediated regulation of intestinal microbiota composition, in Intestines (PMID 30423371)
- Chlorpyrifos results in decreased larval development, in Body Regions (PMID 30612050)
- Chlorpyrifos results in decreased larval locomotory behavior, in Body Regions (PMID 30612050)
- Chlorpyrifos results in increased lipid oxidation, in Intestines (PMID 30423371)
- Chlorpyrifos results in increased lipid oxidation, in Embryo, Nonmammalian (PMID 29653490)
- Chlorpyrifos results in increased lipid oxidation, in Tissues (PMID 28407539)
- [Chlorpyrifos results in increased lipid oxidation] which results in increased abundance of Malondialdehyde, in Intestines (PMID 30423371)
- [Chlorpyrifos results in increased lipid oxidation] which results in increased abundance of Malondialdehyde, in Embryo, Nonmammalian (PMID 29653490)
- [Chlorpyrifos results in increased lipid oxidation] which results in increased abundance of Malondialdehyde, in Tissues (PMID 28407539)
- Chlorpyrifos results in decreased locomotion involved in locomotory behavior, in Embryo, Nonmammalian (PMID 30447611)
- Chlorpyrifos results in increased male germ cell proliferation, in Testis (PMID 34571837)
- Chlorpyrifos affects multicellular organism development, in Embryo, Nonmammalian (PMID 29653490)
- Chlorpyrifos results in decreased muscle structure development, in Embryonic Structures (PMID 27029555)
- Chlorpyrifos results in increased negative regulation of blood circulation, in Blood Vessels (PMID 28982082)
- Chlorpyrifos results in increased negative regulation of glutathione peroxidase activity, in Intestines (PMID 30423371)
- Chlorpyrifos results in increased negative regulation of hydrolase activity, in Embryo, Nonmammalian (PMID 26998704, 29605586)
- Chlorpyrifos results in increased negative regulation of hydrolase activity, in Liver (PMID 26998704)
- [Chlorpyrifos results in increased negative regulation of hydrolase activity] which results in decreased hydrolysis of Acetylcholine, in Embryo, Nonmammalian (PMID 29605586)
- [Chlorpyrifos results in increased negative regulation of hydrolase activity] which results in decreased hydrolysis of butyrylcholine, in Embryo, Nonmammalian (PMID 29605586)
- Chlorpyrifos results in increased negative regulation of lipid storage, in Body Regions (PMID 31384916)
- Chlorpyrifos results in increased negative regulation of multicellular organism growth, in Embryo, Nonmammalian (PMID 29653490)
- Chlorpyrifos results in increased negative regulation of superoxide dismutase activity, in Intestines (PMID 30423371)
- Chlorpyrifos results in increased negative regulation of superoxide dismutase activity, in Embryo, Nonmammalian (PMID 29653490)
- Chlorpyrifos results in increased negative regulation of superoxide dismutase activity, in Tissues (PMID 28407539)
- [Ethylenethiourea co-treated with Chlorpyrifos] results in increased negative regulation of thyroid hormone generation, in Tissues (PMID 32738127)
- [Ethylenethiourea co-treated with Chlorpyrifos] results in increased negative regulation of thyroid hormone generation, in Liver (PMID 32738127)
- [[Ethylenethiourea co-treated with Chlorpyrifos] results in increased negative regulation of thyroid hormone generation] which results in decreased abundance of Triiodothyronine, in Tissues (PMID 32738127)
- [[Ethylenethiourea co-treated with Chlorpyrifos] results in increased negative regulation of thyroid hormone generation] which results in decreased abundance of Triiodothyronine, in Liver (PMID 32738127)
- Chlorpyrifos results in increased negative regulation of transferase activity, in Liver (PMID 26998704)
- Chlorpyrifos results in increased positive regulation of apoptotic process, in Embryo, Nonmammalian, Heart (PMID 26079056)
- Chlorpyrifos results in increased positive regulation of apoptotic process, in Heart (PMID 31384916)
- Chlorpyrifos results in increased positive regulation of apoptotic process, in Embryonic Structures, Eye (PMID 28407539)
- Chlorpyrifos results in increased positive regulation of apoptotic process, in Embryonic Structures, Brain (PMID 28407539)
- Chlorpyrifos results in increased positive regulation of apoptotic process, in Embryonic Structures, Liver (PMID 28407539)
- Chlorpyrifos results in increased positive regulation of apoptotic process, in Embryonic Structures, Tail (PMID 28407539)
- Chlorpyrifos results in increased positive regulation of lipid storage, in Liver (PMID 32738127)
- Ethylenethiourea inhibits the reaction [Chlorpyrifos results in increased positive regulation of lipid storage], in Liver (PMID 32738127)
- Chlorpyrifos affects positive regulation of locomotion involved in locomotory behavior (PMID 29499247)
- Chlorpyrifos results in increased positive regulation of mucus secretion, in Intestines (PMID 30423371)
- [Ethylenethiourea co-treated with Chlorpyrifos] results in increased positive regulation of multicellular organism growth, in Body Regions (PMID 32738127)
- Chlorpyrifos results in increased positive regulation of thyroid hormone generation, in Tissues (PMID 32738127)
- Chlorpyrifos results in increased positive regulation of thyroid hormone generation, in Liver (PMID 32738127)
- [Chlorpyrifos results in increased positive regulation of thyroid hormone generation] which results in increased abundance of Thyroxine, in Tissues (PMID 32738127)
- [Chlorpyrifos results in increased positive regulation of thyroid hormone generation] which results in increased abundance of Thyroxine, in Liver (PMID 32738127)
- [Chlorpyrifos results in increased positive regulation of thyroid hormone generation] which results in increased abundance of Triiodothyronine, in Tissues (PMID 32738127)
- [Ethylenethiourea co-treated with Chlorpyrifos] affects regulation of thyroid hormone generation, in Tissues (PMID 32738127)
- [[Ethylenethiourea co-treated with Chlorpyrifos] affects regulation of thyroid hormone generation] which affects the abundance of Thyroxine, in Tissues (PMID 32738127)
- Chlorpyrifos affects regulation of transferase activity, in Embryo, Nonmammalian (PMID 26998704)
- Chlorpyrifos affects response to insecticide, in Body Regions (PMID 31521933)
- [Chlorpyrifos affects response to insecticide] which results in decreased susceptibility to Malathion, in Body Regions (PMID 31521933)
- [Chlorpyrifos affects response to insecticide] which results in increased susceptibility to cyhalothrin, in Body Regions (PMID 31521933)
- [cyhalothrin results in increased response to insecticide] which results in increased susceptibility to Chlorpyrifos, in Body Regions (PMID 31521933)
- [Malathion affects response to insecticide] which results in decreased susceptibility to Chlorpyrifos, in Body Regions (PMID 31521933)
- Chlorpyrifos results in decreased response to light stimulus, in Embryo, Nonmammalian (PMID 29605586)
- [Chlorpyrifos results in decreased response to light stimulus] which results in decreased swimming behavior, in Embryo, Nonmammalian (PMID 29605586)
- [beta-Naphthoflavone results in increased response to toxic substance] which results in increased susceptibility to Chlorpyrifos, in Body Regions (PMID 28982082)
- Chlorpyrifos results in increased response to toxic substance, in Tissues (PMID 28407539)
- [Chlorpyrifos results in increased response to toxic substance] which results in increased susceptibility to cypermethrin, in Tissues (PMID 28407539)
- [cypermethrin results in increased response to toxic substance] which results in increased susceptibility to Chlorpyrifos, in Tissues (PMID 28407539)
- Chlorpyrifos affects swimming behavior (PMID 27018022)
- Chlorpyrifos affects swimming behavior, in Embryo, Nonmammalian (PMID 33725534)
- Chlorpyrifos results in decreased swimming behavior, in Blood Vessels (PMID 28982082)
- Chlorpyrifos affects telomere organization, in Ovary (PMID 36769379)
- Chlorpyrifos results in decreased thyroid gland development, in Thyroid Gland (PMID 32738127)
- Chlorpyrifos affects thyroid hormone metabolic process, in Ovary (PMID 36769379)
- Chlorpyrifos affects thyroid hormone metabolic process, in Testis (PMID 34571837)
- [Chlorpyrifos affects thyroid hormone metabolic process] which results in decreased abundance of Triiodothyronine, in Ovary (PMID 36769379)
- [Chlorpyrifos affects thyroid hormone metabolic process] which results in increased abundance of Thyroxine, in Testis (PMID 34571837)
- [Chlorpyrifos affects thyroid hormone metabolic process] which results in increased abundance of Triiodothyronine, in Testis (PMID 34571837)
- Chlorpyrifos results in decreased triglyceride homeostasis, in Tissues (PMID 31384916)
- [Chlorpyrifos results in decreased triglyceride homeostasis] which results in decreased abundance of Triglycerides, in Tissues (PMID 31384916)
